FZD9+LRP5
Organism: Homo sapiens

Ligands in cell-cell communication lists:
- WNT1 (Proto-oncogene Wnt-1): listed by CellCall (via LIANA), CellChatDB (via LIANA), CellChatDB v2, Cellinker (via LIANA), LIANA consensus, OmniPath ligrecextra; WNT signalling; secreted signaling; KEGG: hsa04310; PMID 23209147
- WNT2 (Protein Wnt-2): listed by CellCall (via LIANA), CellChatDB (via LIANA), CellChatDB v2, ICELLNET v2, LIANA consensus, OmniPath ligrecextra; WNT signalling; secreted signaling; KEGG: hsa04310; Wnt pathway; PMID 23209147, 19038973, 24032637, 35303793
- WNT3 (Proto-oncogene Wnt-3): listed by CellCall (via LIANA), CellChatDB (via LIANA), CellChatDB v2, Cellinker (via LIANA), LIANA consensus, OmniPath ligrecextra; WNT signalling; secreted signaling; KEGG: hsa04310; PMID 23209147
- WNT7A (Protein Wnt-7a): listed by CellCall (via LIANA), CellChatDB (via LIANA), CellChatDB v2, ICELLNET v2, LIANA consensus, OmniPath ligrecextra; WNT signalling; secreted signaling; KEGG: hsa04310; Wnt pathway; PMID 23209147, 15705594
- WNT7B (Protein Wnt-7b): listed by CellCall (via LIANA), CellChatDB (via LIANA), CellChatDB v2, Cellinker (via LIANA), LIANA consensus, OmniPath ligrecextra; WNT signalling; secreted signaling; KEGG: hsa04310; PMID 23209147, 15923619
- WNT10A (Protein Wnt-10a): listed by CellCall (via LIANA), CellChatDB (via LIANA), CellChatDB v2, LIANA consensus, OmniPath ligrecextra; WNT signalling; secreted signaling; KEGG: hsa04310; PMID 23209147
- WNT10B (Protein Wnt-10b): listed by CellCall (via LIANA), CellChatDB (via LIANA), CellChatDB v2, LIANA consensus, OmniPath ligrecextra; WNT signalling; secreted signaling; KEGG: hsa04310; PMID 23209147
- WNT16 (Protein Wnt-16): listed by CellCall (via LIANA), CellChatDB (via LIANA), CellChatDB v2, LIANA consensus, OmniPath ligrecextra; WNT signalling; secreted signaling; KEGG: hsa04310; PMID 23209147
- WNT2B (Protein Wnt-2b): listed by CellCall (via LIANA), CellChatDB (via LIANA), CellChatDB v2, LIANA consensus, OmniPath ligrecextra; WNT signalling; secreted signaling; KEGG: hsa04310; PMID 23209147
- WNT3A (Protein Wnt-3a): listed by CellCall (via LIANA), CellChatDB (via LIANA), CellChatDB v2, LIANA consensus, OmniPath ligrecextra; WNT signalling; secreted signaling; KEGG: hsa04310; PMID 23209147
- WNT4 (Protein Wnt-4): listed by CellCall (via LIANA), CellChatDB (via LIANA), CellChatDB v2, LIANA consensus, OmniPath ligrecextra; WNT signalling; secreted signaling; KEGG: hsa04310; PMID 23209147
- WNT6 (Protein Wnt-6): listed by CellCall (via LIANA), CellChatDB (via LIANA), CellChatDB v2, LIANA consensus, OmniPath ligrecextra; WNT signalling; secreted signaling; KEGG: hsa04310; PMID 23209147
- WNT8A (Protein Wnt-8a): listed by CellCall (via LIANA), CellChatDB (via LIANA), CellChatDB v2, LIANA consensus, OmniPath ligrecextra; WNT signalling; secreted signaling; KEGG: hsa04310; PMID 23209147
- WNT8B (Protein Wnt-8b): listed by CellCall (via LIANA), CellChatDB (via LIANA), CellChatDB v2, LIANA consensus, OmniPath ligrecextra; WNT signalling; secreted signaling; KEGG: hsa04310; PMID 23209147
- WNT9A (Protein Wnt-9a): listed by CellCall (via LIANA), CellChatDB (via LIANA), CellChatDB v2, LIANA consensus, OmniPath ligrecextra; WNT signalling; secreted signaling; KEGG: hsa04310; PMID 23209147
- WNT9B (Protein Wnt-9b): listed by CellCall (via LIANA), CellChatDB (via LIANA), CellChatDB v2, LIANA consensus, OmniPath ligrecextra; WNT signalling; secreted signaling; KEGG: hsa04310; PMID 23209147
- WNT5B (Protein Wnt-5b): listed by CellCall (via LIANA), Cellinker (via LIANA), ICELLNET (via LIANA), LIANA consensus
- APCDD1 (Protein APCDD1): listed by OmniPath ligrecextra; inhibition
- BAMBI (BMP and activin membrane-bound inhibitor homolog): listed by OmniPath ligrecextra; stimulation
- RNF43 (E3 ubiquitin-protein ligase RNF43): listed by OmniPath ligrecextra; inhibition
- ZNRF3 (E3 ubiquitin-protein ligase ZNRF3): listed by OmniPath ligrecextra; inhibition